GGT1 (Homo sapiens): relations recorded in Comparative Toxicogenomics Database
This database curates links between chemicals and genes. Its gene-to-gene pairs are inferred by rule, often only because both genes are linked to the same chemical, so the cited papers may not show a direct effect.

GGT1 has its expression controlled by NOG [PMID 27188386].
GGT1 is affected by 5-aza-2'-deoxycytidine [PMID 19194470]; Augmentin [PMID 34767876]; CGP 52608 [PMID 28238834]; Mercury [PMID 19937285]; N(alpha)-methyl-L-tryptophan [PMID 31054353]; Selenium [PMID 19244175]; Vitamin E [PMID 19244175]; aflatoxin B1 [PMID 22100608]; all-trans-retinoic acid [PMID 15498508, 16788091, 20488242, 33167477]; antimonite [PMID 32076005]; aristolochic acid A [PMID 33212167]; arsenite(3-) [PMID 32076005]; asbestos [PMID 22076105]; atazanavir sulfate [PMID 33819548]; benzo[a]pyrene [PMID 27901495]; birabresib [PMID 35486664]; chenodeoxycholic acid [PMID 33819548]; cisplatin [PMID 27392435]; crocidolite asbestos [PMID 31388672]; cyclosporin A [PMID 33819548]; deoxycholic acid [PMID 33819548]; dorsomorphin [PMID 27188386]; doxorubicin [PMID 29803840]; entinostat [PMID 26272509, 27188386]; ethyl methanesulfonate [PMID 23649840].
GGT1 is affected by formaldehyde [PMID 23649840]; glycochenodeoxycholic acid [PMID 33819548]; glycocholic acid [PMID 33819548]; glycodeoxycholic acid [PMID 33819548]; hexadecanoic acid [PMID 30547786]; irinotecan [PMID 18927307]; methyl methanesulfonate [PMID 23649840]; methylmercury chloride [PMID 28001369]; nefazodone [PMID 33819548]; oleic acid [PMID 30547786]; succimer [PMID 26378955]; tamibarotene [PMID 15498508]; valproic acid [PMID 29154799]; zoledronic acid [PMID 24714768].
GGT1 is in a complex with RORA.